Reaction: ATP + N-Methyl-L-glutamate + L-alpha-Aminobutyrate <-> ADP + Phosphate + gamma-(N-Methyl-L-glutamyl)-L-alpha-aminobutyrate (SABIO-RK)

Escherichia coli: glutamate---cysteine ligase (EC 6.3.2.2), gshA (P0A6W9), gshA (Q8X900), gshA (P0A6X0). Source: Escherichia coli gamma-Glutamylcysteine Synthetase (PMID 11675389).
  - L-alpha-Aminobutyrate + ATP + N-Methyl-L-glutamate => Phosphate + gamma-(N-Methyl-L-glutamyl)-L-alpha-aminobutyrate + ADP; cofactor Mg2+; recombinant; pH 8.2, 37 °C; Vmax 208.3 ± 27.78 mol s^-1 g^-1, concentration(ATP) 0.01 M, concentration(Mg2+) 0.025 M, concentration(L-alpha-Aminobutyrate) 0.025 M, Km(N-Methyl-L-glutamate) 0.0276 ± 0.0052 M
Escherichia coli: glutamate---cysteine ligase (EC 6.3.2.2), gshA (P0A6X0), gshA (Q8X900), gshA (P0A6W9). Source: Escherichia coli gamma-Glutamylcysteine Synthetase (PMID 11675389).
  - ATP + N-Methyl-L-glutamate + L-alpha-Aminobutyrate => gamma-(N-Methyl-L-glutamyl)-L-alpha-aminobutyrate + ADP + Phosphate; cofactor Mn2+; recombinant; pH 8.2, 37 °C; concentration(L-alpha-Aminobutyrate) 0.025 M, Km(N-Methyl-L-glutamate) 0.00037 ± 2e-05 M, concentration(ATP) 0.01 M, concentration(Mn2+) 0.01 M, Vmax 15 ± 0.2778 mol s^-1 g^-1